One subsystem of Bordbar2011_HumanErythrocyte_MetabolicNetwork (BioModels MODEL1106080000), a genome-scale metabolic model of Homo sapiens: 2 reactions and 2 genes.

- S-Adenosyl-L-methionine + H+ → S-Adenosylmethioninamine + CO2 in the cytoplasm. adenosylmethionine decarboxylase (EC 4.1.1.50), encoded by Amd1.1.
- 5-Methylthioadenosine + Phosphate → 5-Methylthio-5-deoxy-D-ribose 1-phosphate + Adenine in the cytoplasm. 5'-methylthioadenosine phosphorylase (EC 2.4.2.28), encoded by Mtap.1.

Genes: Amd1.1, Mtap.1

Subsystem: Arginine and Proline Metabolism